CDKL5 (cyclin-dependent kinase-like 5)
Signalling relations curated in SPIKE. Organism: Homo sapiens.

- Interacts with: ABL1 [PMID 17474147]; FYN [PMID 17474147]; GRB2 [PMID 17474147]; MTTP [PMID 17474147]; SLK [PMID 17474147]